Resolvin E2 (cpd19443) in ModelSEED biochemistry

formula C20H29O4, charge -1, mass 334.0; SMILES CC[C@@H](O)/C=C/C=C\C/C=C\C/C=C\C=C\[C@@H](O)CCCC(=O)[O-]; InChIKey KPRHYAOSTOHNQA-NNQKPOSRSA-M

Synonyms: (5S,18R)-dihydroxy-(6E,8Z,11Z,14Z,16E)-eicosapentaenoate; (5S,6E,8Z,11Z,14Z,16E,18R)-5,18-dihydroxyicosa-6,8,11,14,16-pentaenoate; 5S,18R-Dihydroxy-6E,8Z,11Z,14Z,16E-eicosapentaenoic acid; 5S,18R-dihydroxy-6E,8Z,11Z,14Z,16E-eicosapentaenoate; 5S,7E,9E,11E,14E,16E,18R)-5,18dihydroxyicosa-7,9,11,14,16-pentaenoate; RvE2

KEGG C18173; MetaCyc CPD66-58; ChEBI 133368

Formed in:
- 5,6-Epoxy-18R-HEPE + Donor-H2 <=> Resolvin E2 + Acceptor (rxn41320)
- 5S-Hydroperoxy-18R-HEPE + Donor-H2 <=> H2O + Resolvin E2 + Acceptor (rxn43191)
- 2 H+ + 5S-Hydroperoxy-18R-HEPE + Donor-H2 <=> H2O + Resolvin E2 + Sulfur-Acceptors (rxn53240)